Relations of Homo sapiens KCNB2 in Comparative Toxicogenomics Database, through Pathway Commons
Gene-to-gene relations here were derived automatically, often by joining two papers through a shared chemical. They need not mean that one gene acts on the other.

KCNB2 has its expression controlled by TGFB1 [PMID 30165855].
KCNB2 is affected by 17beta-estradiol [PMID 30165855]; 4-nonylphenol [PMID 23626723]; 4-tert-octylphenol [PMID 23626723]; aflatoxin B1 [PMID 27153756]; benzo[a]pyrene [PMID 27901495]; bisphenol A [PMID 31601247]; sodium arsenite [PMID 28589171, 34032870, 36209798]; tert-butyl hydroperoxide [PMID 15336504].